hydroxycitric acid
Mus musculus, Comparative Toxicogenomics Database, MeSH C007999

Effects on cell and tissue processes:
- hydroxycitric acid results in decreased lipid biosynthetic process, in Exocrine Glands, Cells, Cultured (PMID 6162901)
